E3 ubiquitin-protein ligase RNFT1
KEGG ortholog K22379
Symbol: RNFT1
EC: 2.3.2.27

[Functional classification]
  KEGG Orthology (KO) > Brite Hierarchies > Protein families: genetic information processing > Ubiquitin system
  Enzymes > 2. Transferases > 2.3  Acyltransferases > 2.3.2  Aminoacyltransferases > 2.3.2.27  RING-type E3 ubiquitin transferase
  Ubiquitin system > Ubiquitin ligases (E3) > Single Ring-finger type E3 > Other single Ring-finger type E3

[Genes in model organisms]
  Homo sapiens (human): RNFT1
  Mus musculus (house mouse): Rnft1
  Rattus norvegicus (rat): Rnft1
  Danio rerio (zebrafish): rnft1

[References]
  Kaneko M et al. Genome-wide identification and gene expression profiling of ubiquitin ligases for endoplasmic reticulum protein degradation. Sci Rep 6:30955 (2016) PMID:27485036
